PGD (phosphogluconate dehydrogenase)
Signalling relations curated in SPIKE. Organism: Homo sapiens.

- Interacts with: TRAF6 (Y2H) [PMID 17145710]; LSM8 (Y2H) [PMID 17145710]; HLA-B (Y2H) [PMID 17145710]; ARF6 (Y2H) [PMID 17145710]; PRKAB1 (Y2H) [PMID 17145710]; GBE1 (IP) [PMID 16169070]; IKBKE (Y2H) [PMID 17145710]